(3R,4R)-3,4-dihydroxycyclohexa-1,5-diene-1-carbonyl-CoA (cpd38586) in ModelSEED biochemistry

formula C28H38N7O19P3S, charge -4; SMILES CC(C)(COP(=O)([O-])OP(=O)([O-])OC[C@H]1O[C@@H](n2cnc3c(N)ncnc32)[C@H](O)[C@@H]1OP(=O)([O-])[O-])[C@@H](O)C(=O)NCCC(=O)NCCSC(=O)C1=C[C@@H](O)[C@H](O)C=C1; InChIKey IVBQPDODGZRFEX-VMLLLTOESA-J

Synonyms: (3R,4R)-3,4-dihydroxy-3,4-dihydrobenzoyl-CoA; 3,4-trans-dihydroxycyclohexa-1,5-dienecarbonyl-CoA

MetaCyc CPD-22104; ChEBI 144823

Formed in:
- NADP + (4R,5R)-4,5-dihydroxycyclohex-2-ene-1-carbonyl-CoA <=> NADPH + H+ + (3R,4R)-3,4-dihydroxycyclohexa-1,5-diene-1-carbonyl-CoA (rxn55084)
- ATP + CoA + (4R,5R)-4,5-Dihydroxycyclohexa-1(6),2-diene-1-carboxylate <=> PPi + AMP + (3R,4R)-3,4-dihydroxycyclohexa-1,5-diene-1-carbonyl-CoA (rxn58048)